Organism: Rattus norvegicus
Source: iPTMnet
Note: the organism is that of the substrates

Substrates (phosphorylation sites) (2):
- Stat5a (signal transducer and activator of transcription 5A): Y694 (UniProt); PMID 19088846
- Sh2b1 (SH2B adaptor protein 1): Y439 (UniProt); Y494 (UniProt); PMID 12551917

Enzyme: JAK2
